p300-CBP-p270-SWI/SNF complex
Homo sapiens, CORUM

Several other, not further characterized members of the complex have been isolated: p75,p71,p64,p59 and p50.

Functions: DNA binding; chromosome; DNA topological change; protein acetylation; positive regulation of DNA-templated transcription; chromosome organization
Purification: anti bait coimmunoprecipitation
Reference: PMID 9584200

Subunits (7):
- EP300 (EP300 lysine acetyltransferase): Histone acetyltransferase p300
- CREBBP (CREB binding lysine acetyltransferase): CREB-binding protein
- SMARCA4 (SWI/SNF related BAF chromatin remodeling complex subunit ATPase 4): Transcription activator BRG1
- SMARCC2 (SWI/SNF related BAF chromatin remodeling complex subunit C2): SWI/SNF complex subunit SMARCC2
- SMARCB1 (SWI/SNF related BAF chromatin remodeling complex subunit B1): SWI/SNF-related matrix-associated actin-dependent regulator of chromatin subfamily B member 1
- ARID1A (AT-rich interaction domain 1A): AT-rich interactive domain-containing protein 1A
- SMARCC1 (SWI/SNF related BAF chromatin remodeling complex subunit C1): SWI/SNF complex subunit SMARCC1
